Unraveling the Potential of miRNAs from CSCs as an Emerging Clinical Tool for Breast Cancer Diagnosis and Prognosis
Unraveling the Potential of miRNAs from CSCs as an Emerging Clinical Tool for Breast Cancer Diagnosis and Prognosis. Raquel Nogueras Pérez, et al. Int J Mol Sci. 2023 Nov;24(21). PMC10647353, F4

Notch signaling pathway and miRNAs that are involved

Candidate Homo sapiens genes, from OCR of the figure and alias matching: JAG1, DLL1, MAML2, MAML3
